Text mining of the figure suggests these Homo sapiens genes: SMAD2, SMAD3, SMAD4, TF

Paper: PMC3825194
Pathway figure: TGFB signaling pathway inhibitors under development for potential cancer therapy
